HAX1 (HCLS1 associated protein X-1)
Signalling relations curated in SPIKE. Organism: Homo sapiens.

- Upstream: GZMB inhibits (-) HAX1 by proteolytic processing [Han 2010, PMID 20388708]
- Interacts with: IL1A (IP) [PMID 16189514]; EIF3F (IP) [PMID 16189514]; RELA (Y2H) [PMID 14743216, 17145710]; TSC22D1 (Y2H) [PMID 17145710, 17353931]; TNFRSF1B (Y2H) [PMID 14743216, 17145710]; TNFRSF1A (Y2H) [PMID 14743216, 17145710]; YWHAQ (IP) [PMID 16713569]; CFTR (Y2H) [PMID 17145710]; DGKD (IP) [PMID 16169070]; MAP3K3 (Y2H) [PMID 14743216, 17145710]